4-acetamidobutyrate deacetylase
Rhea reaction RHEA:15897

Enzyme classification: EC 3.5.1.63, 4-acetamidobutyrate deacetylase
Equation: 4-acetamidobutanoate + H2O = 4-aminobutanoate + acetate
Participants:
- 4-acetamidobutanoate: CHEBI:11951; formula C6H10NO3, charge -1; SMILES CC(=O)NCCCC(=O)[O-]
- H2O [water]: CHEBI:15377; formula H2O, charge 0; SMILES O
- 4-aminobutanoate [γ-aminobutyric acid zwitterion]: CHEBI:59888; formula C4H9NO2, charge 0; SMILES [NH3+]CCCC(=O)[O-]
- acetate: CHEBI:30089; formula C2H3O2, charge -1; SMILES CC(=O)[O-]
Reaction SMILES (left to right): CC(=O)NCCCC(=O)[O-].[H]O[H]>>[NH3+]CCCC(=O)[O-].CC(=O)[O-]
Status: approved, chemically balanced.
Gene Ontology function: GO:0047573 4-acetamidobutyrate deacetylase activity
Cross-references: MetaCyc RXN-36; KEGG R01987
Comment: Published in: Haywood, G.W. and Large, P.J. 4-Acetamidobutyrate deacetylase in the yeast Candida boidinii grown on putrescine or spermidine as sole nitrogen source and its probable role in polyamine catabolism. J. Gen. Microbiol. 132 (1986) 7–14.
